MNXR199852: reaction in the MetaNetX namespace

Reaction: S-adenosyl-L-homocysteine (MNXM1102167) + Leporin A (MNXM1396335) + H(+) (MNXM1) = S-adenosyl-L-methionine (MNXM1363767) + leporin B (MNXM1559753)
Mass and charge balanced.
EC numbers: 2.1.1

The same reaction in each source database:
- MetaCyc RXN-23168: S-adenosyl-L-methionine + leporin B => leporin A + S-adenosyl-L-homocysteine + H+
